Causal activity model. Organism: Schizosaccharomyces pombe, Schizosaccharomyces pombe 972h-.

1. ATP:3'-cytidine-cytidine-tRNA adenylyltransferase activity, enabled by cca2 [biological aspect of ancestor, direct assay: GO_REF:0000033, PMID 30528393]
   occurs in: mitochondrial matrix [GO_REF:0000111]
   part of: mitochondrial tRNA 3'-end processing [GO_REF:0000033, PMID 30528393]
   is constitutively upstream of step 3 (pgp1 tRNA N(6)-L-threonylcarbamoyladenine synthase activity) [biological aspect of ancestor, direct assay: GO_REF:0000033, PMID 30528393]; step 6 (slm3 tRNA-uridine 2-sulfurtransferase activity) [biological aspect of ancestor, direct assay: GO_REF:0000033, PMID 30528393]
   provides input for step 3 (pgp1 tRNA N(6)-L-threonylcarbamoyladenine synthase activity) [biological aspect of ancestor, direct assay: GO_REF:0000033, PMID 30528393]

2. L-threonylcarbamoyladenylate synthase activity, enabled by sua5 [evidence: GO_REF:0000116]
   occurs in: mitochondrial matrix [GO_REF:0000111]
   part of: mitochondrial tRNA threonylcarbamoyladenosine modification [PMID 25038083]
   provides input for step 3 (pgp1 tRNA N(6)-L-threonylcarbamoyladenine synthase activity) [evidence: GO_REF:0000116]

3. tRNA N(6)-L-threonylcarbamoyladenine synthase activity, enabled by pgp1 [sequence orthology: GO_REF:0000024]
   occurs in: mitochondrial matrix [GO_REF:0000111]
   part of: mitochondrial tRNA threonylcarbamoyladenosine modification [GO_REF:0000033]
   is constitutively upstream of step 8 (SPAC24C9.09 threonine-tRNA ligase activity) [sequence orthology: GO_REF:0000024]

4. GTPase activity, enabled by mss1 [evidence: GO_REF:0000002]
   occurs in: mitochondrial matrix [GO_REF:0000111]
   part of: mitochondrial tRNA wobble uridine modification [GO_REF:0000024]
   directly positively regulates (+) step 7 (ips1 activity)

5. cysteine desulfurase activity, enabled by nfs1 [biological aspect of ancestor, sequence orthology: GO_REF:0000024, GO_REF:0000033]
   occurs in: mitochondrial matrix [GO_REF:0000024]
   part of: mitochondrial tRNA wobble position uridine thiolation [GO_REF:0000111]
   provides input for step 6 (slm3 tRNA-uridine 2-sulfurtransferase activity) [biological aspect of ancestor, sequence orthology: GO_REF:0000024, GO_REF:0000033]

6. tRNA-uridine 2-sulfurtransferase activity, enabled by slm3 [sequence orthology: GO_REF:0000051]
   occurs in: mitochondrial matrix [GO_REF:0000111]
   part of: mitochondrial tRNA wobble position uridine thiolation [GO_REF:0000024]
   provides input for step 7 (ips1 activity) [sequence orthology: GO_REF:0000051]

7. activity of ips1 [no data found: GO_REF:0000015]
   occurs in: mitochondrial matrix [GO_REF:0000036]
   part of: mitochondrial tRNA wobble uridine modification [GO_REF:0000033]
   is constitutively upstream of step 8 (SPAC24C9.09 threonine-tRNA ligase activity)

8. threonine-tRNA ligase activity, enabled by SPAC24C9.09 [biological aspect of ancestor: GO_REF:0000033]
   input: L-threonine zwitterion (located in mitochondrial matrix) [GO_REF:0000033, PMID 20106903]; SPMITTRNATHR.01
   occurs in: mitochondrial matrix [GO_REF:0000111]
   part of: tRNA aminoacylation for protein translation [GO_REF:0000033]
   provides input for step 9 (tuf1 protein-macromolecule adaptor activity) [biological aspect of ancestor, direct assay: GO_REF:0000033, PMID 20106903]

9. protein-macromolecule adaptor activity, enabled by tuf1 [author statement supported by traceable reference: PMID  28132884]
   input: alpha-aminoacyl-tRNA; mitochondrial small ribosomal subunit
   occurs in: mitochondrial matrix [GO_REF:0000024]
   part of: mitochondrial translational elongation [GO_REF:0000033, PMID 15695360]

Gene products: SPAC24C9.09, SPMITTRNATHR.01, cca2, ips1, mss1, nfs1, pgp1, slm3, sua5, tuf1

Model: mitochondrial tRNA modification (GO:0070900 ) threonine